Prilocaine (PW126541)

Organism: Homo sapiens
Category: Drug Action

Description:
Prilocaine is an local anesthetic that is similar to lidocaine often used most commonly for dental procedures. Prilocaine acts by binding to the intracellular surface of the sodium channels which blocks the influx of sodium into the cell. Due to this block of sodium ions this prevents the generation and propagation of action potential. This reverses when the drug diffuses out of the cell and is excreted from the body, allowing the sodium channel to function as it normally would and continue to generate action potential. Prilocaine is metabolized by the liver and kidney and is excreted by the kidney.

Proteins:
Voltage-dependent P/Q-type calcium channel subunit alpha-1A (CACNA1A, O00555); Voltage-dependent L-type calcium channel subunit beta-1 (CACNB1, Q02641); Voltage-dependent calcium channel subunit alpha-2/delta-2 (CACNA2D2, Q9NY47); Ryanodine receptor 2 (RYR2, Q92736); Tropomyosin alpha-1 chain (TPM1, P09493); Tropomyosin beta chain (TPM2, P07951); Sodium channel protein type 5 subunit alpha (SCN5A, Q14524); Potassium voltage-gated channel subfamily D member 3 (KCND3, Q9UK17); Kv channel-interacting protein 2 (KCNIP2, Q9NS61); Potassium voltage-gated channel subfamily E member 2 (KCNE2, Q9Y6J6); Potassium voltage-gated channel subfamily H member 2 (KCNH2, Q12809); Putative Dol-P-Glc:Glc(2)Man(9)GlcNAc(2)-PP-Dol alpha-1,2-glucosyltransferase (ALG10B, Q5I7T1); Potassium voltage-gated channel subfamily KQT member 1 (KCNQ1, P51787); Potassium voltage-gated channel subfamily E member 1 (KCNE1, P15382); ATP-binding cassette sub-family C member 8 (ABCC8, Q09428); ATP-sensitive inward rectifier potassium channel 8 (KCNJ8, Q15842); ATP-sensitive inward rectifier potassium channel 11 (KCNJ11, Q14654); ATP-binding cassette sub-family C member 9 (ABCC9, O60706); Inward rectifier potassium channel 2 (KCNJ2, P63252); Inward rectifier potassium channel 4 (KCNJ4, P48050); Potassium voltage-gated channel subfamily A member 5 (KCNA5, P22460); Disks large homolog 1 (DLG1, Q12959); G protein-activated inward rectifier potassium channel 1 (KCNJ3, P48549); G protein-activated inward rectifier potassium channel 4 (KCNJ5, P48544); Potassium channel subfamily K member 1 (KCNK1, O00180); Potassium/sodium hyperpolarization-activated cyclic nucleotide-gated channel 4 (HCN4, Q9Y3Q4); Voltage-dependent T-type calcium channel subunit alpha-1H (CACNA1H, O95180); Voltage-dependent T-type calcium channel subunit alpha-1G (CACNA1G, O43497); cAMP-dependent protein kinase catalytic subunit alpha (PRKACA, P17612); cAMP-dependent protein kinase type I-alpha regulatory subunit (PRKAR1A, P10644)

Compounds and other labels in the diagram:
Prilocaine; Sodium; Troponin

References:
PMID 27352633, PMID 10757577, PMID 28408851